A KEGG ortholog group

## Functional classification
* KEGG Orthology (KO) > Brite Hierarchies > Protein families: signaling and cellular processes > Antimicrobial resistance genes
* Enzymes > 2. Transferases > 2.7  Transferring phosphorus-containing groups > 2.7.7  Nucleotidyltransferases > 2.7.7.47  streptomycin 3''-adenylyltransferase
* Antimicrobial resistance genes > Gene variants > Aminoglycoside resistance genes > O-Nucleotidyltransferases

The ortholog described above: streptomycin 3"-adenylyltransferase
KEGG ortholog K00984
Symbol: aadA
EC: 2.7.7.47

## Cross-references
* COG: COG1708
* GO: 0009012

## References
* Shaw KJ et al. Molecular genetics of aminoglycoside resistance genes and familial relationships of the aminoglycoside-modifying enzymes. Microbiol Rev 57:138-63 (1993) PMID:8385262
* Hollingshead S and Vapnek D. Nucleotide sequence analysis of a gene encoding a streptomycin/spectinomycin adenylyltransferase. Plasmid 13:17-30 (1985) PMID:2986186
